Calcium
Rodentia, Comparative Toxicogenomics Database, MeSH D002118

Interactions in context:
- Palonosetron inhibits the reaction [Serotonin promotes the reaction [TAC1 protein results in increased abundance of Calcium]] (PMID 20724484)
- Serotonin promotes the reaction [TAC1 protein results in increased abundance of Calcium] (PMID 20724484)
- TAC1 protein results in increased abundance of Calcium (PMID 20724484)

Effects on cell and tissue processes:
- [1,2-didecanoylglycerol co-treated with Calcium] results in increased protein kinase C activity, in Brain (PMID 2706741)
- [Aldrin co-treated with Calcium] results in increased protein kinase C activity, in Brain (PMID 2706741)
- Calcium affects the reaction [Chlordan results in increased protein kinase C activity], in Epidermis (PMID 2706741)
- Calcium affects the reaction [Tetradecanoylphorbol Acetate results in increased protein kinase C activity], in Epidermis (PMID 2706741)
- Calcium affects the reaction [Tetradecanoylphorbol Acetate results in increased protein kinase C activity], in Liver (PMID 2706741)
- [Calcium co-treated with Chlordan] results in increased protein kinase C activity, in Liver (PMID 2706741)
- Calcium promotes the reaction [Chlordan results in increased protein kinase C activity], in Brain (PMID 2706741)
- Calcium promotes the reaction [Tetradecanoylphorbol Acetate results in increased protein kinase C activity], in Brain (PMID 2706741)
- [Chlordecone co-treated with Calcium] results in increased protein kinase C activity, in Brain (PMID 2706741)
- [Chlorodiphenyl (54% Chlorine) co-treated with Calcium] results in increased protein kinase C activity, in Brain (PMID 2706741)
- [DDT co-treated with Calcium] results in increased protein kinase C activity, in Brain (PMID 2706741)
- [Dichlorodiphenyldichloroethane co-treated with Calcium] results in increased protein kinase C activity, in Brain (PMID 2706741)
- [Dichlorodiphenyl Dichloroethylene co-treated with Calcium] results in increased protein kinase C activity, in Brain (PMID 2706741)
- [Endosulfan co-treated with Calcium] results in increased protein kinase C activity, in Brain (PMID 2706741)
- [Heptachlor co-treated with Calcium] results in increased protein kinase C activity, in Brain (PMID 2706741)
- [Hexachlorocyclohexane co-treated with Calcium] results in increased protein kinase C activity, in Brain (PMID 2706741)
- [Methoxychlor co-treated with Calcium] results in increased protein kinase C activity, in Brain (PMID 2706741)
- Phosphatidylserines affects the reaction [Calcium promotes the reaction [Chlordan results in increased protein kinase C activity]], in Brain (PMID 2706741)
- Phosphatidylserines affects the reaction [Calcium promotes the reaction [Tetradecanoylphorbol Acetate results in increased protein kinase C activity]], in Brain (PMID 2706741)
- [Toxaphene co-treated with Calcium] results in increased protein kinase C activity, in Brain (PMID 2706741)
